Regulog: Phr - Thermococcales
Species: Thermococcales
Database: RegPrecise 3
Biological process: Heat shock response
Regulator family: ArsR
Regulator type: Transcription factor
Regulation mode: repressor
Genomes: Thermococcus kodakaraensis KOD1 (16 genes); Pyrococcus horikoshii OT3 (11 genes); Pyrococcus furiosus DSM 3638 (17 genes); Pyrococcus abyssi GE5 (11 genes); Thermococcus onnurineus NA1 (11 genes); Thermococcus gammatolerans EJ3 (17 genes); Thermococcus sibiricus MM 739 (13 genes)
Most common sites: TTTAGTTAATTTTGGTAAGAAAA, TTTAAATACCAAAAGTTATTTTA, TATTTTAACAATGGGTAAGAAAA, GATAGTAACCAAACGTTACTAAA, TTTTCTTACCCATTGTTAAAATA, TAAAATAACTTTTGGTATTTAAA

Regulated gene orthologs, most conserved first:
- impD (Inosine monophosphate dehydrogenase): 7 of 7 genomes (TK1186, PH0600, PF0321, PAB0961, TON_0361, TGAM_0730, TSIB_1314)
- vat (ATPase, AAA+ family): 7 of 7 genomes (TK1157, PH1840, PF1882, PAB2086, TON_1114, TGAM_1689, TSIB_0521)
- hsp20 (Small heat shock protein 20): 7 of 7 genomes (TK1155, PH1842, PF1883, PAB2072, TON_1113, TGAM_1688, TSIB_0520)
- PF0239 (Conserved hypothetical protein): 6 of 7 genomes (TK2131, PHS059, PF0239, TON_1528, TGAM_0090, TSIB_0908)
- tip49 (TBP-interacting protein TIP49): 6 of 7 genomes (TK1199, PH1804, PF1847, PAB2107, TGAM_1545, TSIB_1591)
- phr (Heat shock response regulator Phr, ArsR family): 6 of 7 genomes (TK2291, PF1790, PAB0208, TON_1231, TGAM_0854, TSIB_1608)
- PF1291 (Putative metallophosphoesterase): 6 of 7 genomes (TK1492, PH1004, PF1291, PAB1723, TON_0117, TGAM_1955)
- PF1931 (RecA-superfamily ATPase): 6 of 7 genomes (PH0284, PF1931, PAB2180, TON_1740, TGAM_0280, TSIB_1804)
- PF1932 (Conserved hypothetical protein): 6 of 7 genomes (PH0283, PF1932, PAB2181, TON_1741, TGAM_0281, TSIB_1803)
- PF0015 (Predicted chaperone): 5 of 7 genomes (TK1896, PF0015, TON_1650, TGAM_0133, TSIB_1989)
- PF0014 (Conserved hypothetical protein): 5 of 7 genomes (TK1897, PF0014, TON_1649, TGAM_0132, TSIB_1990)
- PF1488 (Conserved hypothetical protein): 5 of 7 genomes (TK2294, PH1314, PF1488, PAB1806, TGAM_0505)
- PF1042 (Conserved hypothetical protein (Have distant homology to the Chromosome partition protein Smc)): 5 of 7 genomes (TK1097, PH1122, PF1042, PAB0736, TGAM_1491)
- cas2 (CRISPR-associated protein Cas2): 4 of 7 genomes (TK0445, PF1117, TON_0320, TSIB_1494)
- PF0624 (Conserved hypothetical protein): 4 of 7 genomes (TK0750, PF0624, TGAM_0933, TSIB_0871)
- PF1050 (Conserved hypothetical protein): 3 of 7 genomes (TK1120, TGAM_1372, TSIB_1463)
- PF1489 (Conserved hypothetical protein): 3 of 7 genomes (PH1315, PF1489, PAB1807)
- pfdA (Prefoldin, alpha subunit): 2 of 7 genomes (TK1121, TGAM_1373)
- pfdB (Prefoldin, beta subunit): 2 of 7 genomes (TK1122, TGAM_1374)
- inoS (Inositol-1-phosphate synthase (EC 5.5.1.4)): 1 of 7 genomes (PF1616)
